Reaction: 3-O-(N-acetyl-beta-D-glucosaminyl)-L-seryl-[protein] + UDP = L-seryl-[protein] + UDP-N-acetyl-alpha-D-glucosamine
Not balanced or not checked.
Compounds:
- 3-O-(N-acetyl-beta-D-glucosaminyl)-L-seryl-[protein] (MNXM1090444; rheaG:12251)
- UDP (MNXM1102128; chebi:58223), C9H11N2O12P2, charge -3, SMILES O=C1C=CN([C@@H]2O[C@H](COP(=O)([O-])OP(=O)([O-])[O-])[C@@H](O)[C@H]2O)C(=O)N1
- L-seryl-[protein] (MNXM1091328; rheaG:9863)
- UDP-N-acetyl-alpha-D-glucosamine (MNXM1104529; chebi:57705), C17H25N3O17P2, charge -2, SMILES CC(=O)N[C@H]1[C@@H](OP(=O)([O-])OP(=O)([O-])OC[C@H]2O[C@@H](N3C=CC(=O)NC3=O)[C@H](O)[C@@H]2O)O[C@H](CO)[C@@H](O)[C@@H]1O

The same reaction in each source database:
- Rhea: L-seryl-[protein] + UDP-N-acetyl-alpha-D-glucosamine = 3-O-(N-acetyl-beta-D-glucosaminyl)-L-seryl-[protein] + UDP + H(+)

Names: protein O-GlcNAc transferase
EC numbers: 2.4.1.255 (protein O-GlcNAc transferase)
Source identifiers: Rhea 48904
MetaNetX MNXR169304
